ZNF670 (zinc finger protein 670)
Signalling relations curated in SPIKE. Organism: Homo sapiens.

- Interacts with: KIFBP (IP) [PMID 16189514, 16713569]